MNXR181340: alcohol dehydrogenase [NAD(P)+]

Reaction: NADH + (S)-(-)-citronellal = NAD(+) + (-)-thujan-3-ol
Not balanced or not checked.
Compounds:
- NADH (MNXM10; chebi:57945), C21H27N7O14P2, charge -2, SMILES NC(=O)C1=CN([C@@H]2O[C@H](COP(=O)([O-])OP(=O)([O-])OC[C@H]3O[C@@H](N4C=NC5=C4N=CN=C5N)[C@H](O)[C@@H]3O)[C@@H](O)[C@H]2O)C=CC1
- (S)-(-)-citronellal (MNXM6560; chebi:368), C10H18O, charge 0, SMILES CC(C)=CCC[C@H](C)CC=O
- NAD(+) (MNXM8; chebi:57540), C21H26N7O14P2, charge -1, SMILES NC(=O)C1=CC=C[N+]([C@@H]2O[C@H](COP(=O)([O-])OP(=O)([O-])OC[C@H]3O[C@@H](N4C=NC5=C4N=CN=C5N)[C@H](O)[C@@H]3O)[C@@H](O)[C@H]2O)=C1
- (-)-thujan-3-ol (MNXM97633; metacycM:CPD-14065), C10H18O, charge 0, SMILES CC(C)[C@]12C[C@H](O)[C@H](C)[C@@H]1C2
EC numbers: 1.1.1.71 (alcohol dehydrogenase [NAD(P)(+)])

The same reaction in each source database:
- ModelSEED rxn36005 (alcohol dehydrogenase [NAD(P)+]; ALCOHOL-DEHYDROGENASE-NADP+-RXN.c.metaexp.CPD-14065_CPD-7986_NAD_NADH; alcohol dehydrogenase [NAD(P)]; alcohol:NAD(P)+ oxidoreductase; aldehyde reductase (NADPH/NADH); retinal reductase): NAD + H+ + (-)-thujan-3-ol = NADH + (S)-(-)-Citronellal
